Codeine Metabolism Pathway (SMP0000621, PW000597)

Organism: Homo sapiens
Category: Drug Metabolism

Summary
Opiate receptors are coupled with G-protein receptors and function as both positive and negative regulators of synaptic transmission via G-proteins that activate effector proteins. Binding of the opiate stimulates the exchange of GTP for GDP on the G-protein complex. As the effector system is adenylate cyclase and cAMP located at the inner surface of the plasma membrane, opioids decrease intracellular cAMP by inhibiting adenylate cyclase. Subsequently, the release of nociceptive neurotransmitters such as substance P, GABA, dopamine, acetylcholine and noradrenaline is inhibited. Opioids also inhibit the release of vasopressin, somatostatin, insulin and glucagon. Codeine's analgesic activity is, most likely, due to its conversion to morphine. Opioids close N-type voltage-operated calcium channels (OP2-receptor agonist) and open calcium-dependent inwardly rectifying potassium channels (OP3 and OP1 receptor agonist). This results in hyperpolarization and reduced neuronal excitability.

Reactions and transport
1. NADH + Oxygen + Codeine => Water + Formaldehyde + NAD + Morphine; enzyme: Cytochrome P450 2D6 (CYP2D6); EC 1.14.14.1; in Endoplasmic Reticulum Membrane
2. Transport: Morphine [Cytoplasm] => Morphine [Extracellular Space]
3. Uridine diphosphate glucuronic acid + Codeine => Codeine-6-glucuronide + Uridine 5'-diphosphate; enzyme: UDP-glucuronosyltransferase 2B7 (UGT2B7); EC 2.4.1.17; in Endoplasmic Reticulum Membrane
4. NADH + Oxygen + Codeine => Water + Formaldehyde + NAD + Norcodeine; enzyme: Cytochrome P450 3A4 (CYP3A4); in Endoplasmic Reticulum Membrane

Linked pathways
Morphine inhibition of Mu-type opioid receptor via Morphine, Mu-type opioid receptor; Morphine Pathway (SMP0000622)

Proteins
Cytochrome P450 2D6 (CYP2D6, P10635); Cytochrome P450 3A4 (CYP3A4, P08684); Mu-type opioid receptor (OPRM1, P35372); UDP-glucuronosyltransferase 2B7 (UGT2B7, P16662)

Metabolites
Codeine; Codeine-6-glucuronide; Formaldehyde; Morphine; NAD; NADH; Norcodeine; Oxygen; Uridine 5'-diphosphate; Uridine diphosphate glucuronic acid; Water

References
PMID 16778732, PMID 7905839, PMID 7957926, PMID 7891175, PMID 2159463, PMID 14702039, PMID 15815621, PMID 11181494, PMID 3460094, PMID 3267210, PMID 2574001